Possible Homo sapiens genes, matched automatically to the figure's text: GRB2, KRAS, MTOR

Caption: Targeting KRAS signaling pathways in cancer therapy: inhibition of KRAS activation and KRAS-effector interactions. The canonical KRAS signaling pathway (left). Mechanism of action of direct pan-KRAS inhibitors (right). Pan-KRAS off inhibitors (e.g., BI-2493 and BI-2865) function by binding and stabilizing the inactive, off-state (GDP-bound) form of KRAS. This stabilization impedes GTP loading and effectively prevents downstream pathway activation. MCB-294 is a dual inhibitor that engages both the off-state (GDP-bound) and on-state (GTP-bound) forms of KRAS, thus resulting in broader suppression of KRAS-driven signaling. KRAS molecular glues (e.g., RMC-7977 and RMC-6236) disrupt KRAS-effector interactions in a cyclophilin A (CypA)-dependent manner, thereby abrogating downstream oncogenic signaling
Paper: Pan-KRAS inhibition: unlocking broad-spectrum targeted therapy for KRAS-mutant cancers. Juanjuan Feng, et al. Cancer Biol Med. 2026 Feb 15;23(2). PMC12980034, F1
Pathway figure: Targeting KRAS signaling pathways in cancer therapy: inhibition of KRAS activation and KRAS-effector interactions
